# 2 N(omega)-Hydroxyarginine + NADH + H+ + 2 Oxygen <=> 2 L-Citrulline + 2 Nitric oxide + NAD+ + 2 H2O
KEGG reaction R10108

## Equation
2 N(omega)-Hydroxyarginine + NADH + H+ + 2 Oxygen <=> 2 L-Citrulline + 2 Nitric oxide + NAD+ + 2 H2O

## Compounds
* H2O (C00001, H2O)
* NAD+ (C00003, C21H28N7O14P2)
* NADH (C00004, C21H29N7O14P2)
* Oxygen (C00007, O2)
* H+ (C00080, H)
* L-Citrulline (C00327, C6H13N3O3)
* Nitric oxide (C00533, NO)
* N(omega)-Hydroxyarginine (C05933, C6H14N4O3)

## Substrate-product pairs
* NAD+ / NADH (RC00001)
* L-Citrulline / N(omega)-Hydroxyarginine (RC01044)
* Nitric oxide / N(omega)-Hydroxyarginine (RC02757)

## Comment
* the latter part of multi-step reaction (see R10106, R10107+R10108)
* NADPH (see R00111)
